HrmQ, Flavin-dependent halogenase (MITE MITE0000516; uniprot C1IHU5, genpept ACE80255.1)

Organism: Streptomyces griseoflavus
Cluster: hormaomycin, hormaomycin A1, hormaomycin A2, hormaomycin A3 (MIBiG BGC0000374)
Cofactors: FAD
Halogenation of aminoacyl-S-carrier (pyrrole-2-carboxyl-S-HrmL) in the hormaomycin pathway. Tethering the pyrrole moiety to the carrier proteins Clon5/Clon1 from a different strain (BGC0000832) results in low yields of chlorinated products.

Reaction 1: halogenation. Single chlorination of pyrrole-2-carboxyl-S-HrmL on position 5
  *SC(=O)c1ccc[nH]1 => *SC(=O)c1ccc(Cl)[nH]1 (Chlorination of pyrrole-2-carboxyl-S-HrmL yielding 5-chloro-pyrrole-2-carboxyl-S-HrmL) [intermediate]
  reaction SMARTS: [#6:1]1:[#6:5]:[#6:4](-[#6:6](-[#16:8]-[*])=[#8:7]):[#7:3]:[#6:2]:1>>[#6:1]1:[#6:5]:[#6:4](-[#6:6](-[#16:8]-[*])=[#8:7]):[#7:3]:[#6:2]:1-[Cl]
  evidence: Heterologous expression; doi:10.1016/j.chembiol.2010.12.018

References: doi:10.1016/j.chembiol.2010.12.018, doi:10.1002/cbic.200800186